Organism: Homo sapiens
Type: enzyme
General function: Involved in glycogen metabolic process
Specific function: Acts as a glycogen-targeting subunit for phosphatase PP1. Facilitates interaction of the PP1 with enzymes of the glycogen metabolism and regulates its activity. Suppresses the rate at which PP1 dephosphorylates (inactivates) glycogen phosphorylase and enhances the rate at which it activates glycogen synthase and therefore limits glycogen breakdown. Its activity is inhibited by PYGL, resulting in inhibition of the glycogen synthase and glycogen phosphorylase phosphatase activities of PP1. Dramatically increases basal and insulin-stimulated glycogen synthesis upon overexpression in hepatocytes
Domains: CBM_21 (PF03370)

## Associated metabolites
Glycogen

## References
PMID 14702039, PMID 15489334, PMID 11872655, PMID 17555403

Protein: Protein phosphatase 1 regulatory subunit 3B (gene PPP1R3B, UniProt Q86XI6, HMDBP10679, locus 8p23.1); also called Hepatic glycogen-targeting protein phosphatase 1 regulatory subunit GL, PP1 subunit R4, Protein phosphatase 1 regulatory subunit 4, Protein phosphatase 1 subunit GL